LPP-AS2 (Homo sapiens): relations recorded in Comparative Toxicogenomics Database

LPP-AS2 is affected by propofol [PMID 35238236]; sodium arsenite [PMID 34032870]; valproic acid [PMID 23179753, 28001369].